# C20914 + L-Threonine <=> C20915
KEGG reaction R10888

## Equation
C20914 + L-Threonine <=> C20915

## Compounds
  L-Threonine (C00188, C4H9NO3)
  C20914 (C20914, C7H14N2O4)
  C20915 (C20915, C11H21N3O6)

## Pathways
  Monobactam biosynthesis (map00261)
  Biosynthesis of secondary metabolites (map01110)

## Comment
  proposed pathway
  unclear reaction
